Pathway figure: Reprogramming glucose metabolism in cancer: can it be exploited for cancer therapy?
Paper: Reprogramming glucose metabolism in cancer: can it be exploited for cancer therapy?. Nissim Hay. Nat Rev Cancer. ;16(10):635-649. PMC5516800, F5
Text mining of the figure suggests these Homo sapiens genes: KRAS, BRAF, MYC, SRC, HK2, HK1, GPI, PFKFB3, PFKFB4, F2, ALDOA, ALDOB, GAPDH, FAS, PGK1, PGAM1, LDHA, LDHB

Caption: Several oncoproteins (in blue boxes) are known to either elevate the expression or induce the activity of enzymes and transporters that facilitate a high rate of glucose metabolism in cancer cells. The tumour suppressor p53 (in dark red boxes) is known to inhibit certain glucose metabolism pathways. Enzymes that are predominant in cancer cells are shown in bold. The thickness of the arrows indicates relative flux. 1,3BPG, 1,3-bisphosphoglycerate; 2PG, 2-phosphoglycerate; 3PG, 3-phosphoglycerate; ALDO, aldolase; DHAP, dihydroxyacetone phosphate; ENO, enolase; F1,6BP, fructose-1,6-bisphosphate; F2,6BP, fructose-2,6-bisphosphate; F6P, fructose-6-phosphate; FAS, fatty acid synthesis; G3P, glyceraldehyde-3-phosphate; G6P, glucose-6-phosphate; GAPDH, glyceraldehyde-3-phosphate dehydrogenase; GLUT, glucose transporter; glycerol-3P, glycerol-3-phosphate; GPI, glucose-6-phosphate isomerase; HK, hexokinase; LDH, lactate dehydrogenase; MCT, monocarboxylate transporter; mTORC1, mTOR complex 1; mtp53, mutant p53; PEP, phosphoenolpyruvate; PFK1, phosphofructokinase 1; PFKFB, 6-phosphofructo 2-kinase/fructose-2,6-bisphosphatase; PGAM1, phosphoglycerate mutase 1; PGK1, phosphoglycerate kinase 1; PK, pyruvate kinase; PPP, pentose phosphate pathway; TPI, triosephosphate isomerase.
